Celecoxib (part 1 of 3)
Homo sapiens, Comparative Toxicogenomics Database, MeSH D000068579

Celecoxib results in increased expression of mRNA:
- BCL2, BCL2L1, BIRC5 (PMID 17342322)
- ABCB1, ABCC1 (PMID 21745461)
- ABCC4, ABCC5 (PMID 18690847)
- BAK1, CDKN1B (PMID 19428934)
- CDKN1A, FAS (PMID 19141979)
- DES, GSTP1 (PMID 18089846)
- MITF, TFEB (PMID 33160981)
- PLIN2, PPARA (PMID 19415698)
- PPARG, PTGS2 (PMID 23943857)
- SLC2A1, TNFRSF11B (PMID 19327236)
- SLC3A2, SLC7A11 (PMID 33785417)
- TNFRSF10A, TNFRSF10B (PMID 15572759)
- CDH1 (PMID 29932878)
- GDF15 (PMID 17959037)
- ICAM1 (PMID 26513172)
- NGFR (PMID 17447067)
- TP53 (PMID 18202791)
- VEGFA (PMID 21567098)

Celecoxib results in increased expression of protein:
- ABCC4, ABCC5 (PMID 18690847)
- BAK1, CDKN1B (PMID 19428934)
- PPARG, PTGDS (PMID 23943857)
- TNFRSF10A, TNFRSF10B (PMID 15572759)
- BAX (PMID 15688368)
- BBC3 (PMID 18760266)
- CASP3 (PMID 19635192)
- CAV1 (PMID 18848576)
- CDH1 (PMID 19682443)
- CDKN1A (PMID 16136956)
- CXCL8 (PMID 11390425)
- DDIT3 (PMID 18485224)
- FAS (PMID 15197583)
- ICAM1 (PMID 26513172)
- NGFR (PMID 17447067)
- PPARA (PMID 19415698)
- PTGS2 (PMID 18202791)
- SSTR2 (PMID 17959037)
- TP53 (PMID 19706164)
- VEGFA (PMID 21567098)

Celecoxib results in decreased expression of protein:
- CASP3, MYC, PPARD (PMID 19682443)
- AKT1, MCL1 (PMID 14654083)
- CAT, SOD2 (PMID 18848576)
- CDK2, CDK4 (PMID 16136956)
- ABCB1 (PMID 21745461)
- BCL2 (PMID 15911099)
- BCL2L1 (PMID 15688368)
- BIRC5 (PMID 16004971)
- CCND1 (PMID 17270149)
- CCND2 (PMID 19428934)
- PTGS2 (PMID 12888902)
- RELA (PMID 19635192)
- SLC31A1 (PMID 21177414)
- VEGFA (PMID 19024521)

Celecoxib results in decreased activity of protein:
- ABCC4, CYP3A4, SLCO1B1, SLCO1B3, UGT2B7 (PMID 39023798)
- ABCB11, ABCC2 (PMID 22646477)
- AKT1 (PMID 17285134)
- CA2 (PMID 16858005)
- CYP19A1 (PMID 15964185)
- CYP1A2 (PMID 18816299)
- PDPK1 (PMID 12000750)
- PTGS1 (PMID 16141368)
- PTGS2 (PMID 15197583)

Celecoxib results in decreased expression of mRNA:
- ABCC1, ABCG2 (PMID 18202791)
- BIRC5, CCND1 (PMID 17270149)
- BAX (PMID 17342322)
- CCND2 (PMID 19428934)
- CYP19A1 (PMID 15964185)
- PDPN (PMID 17285134)
- PTGS2 (PMID 19635192)

Celecoxib results in decreased phosphorylation of protein:
- MAP2K1, MAP2K2 (PMID 16123214)
- AKT1 (PMID 12000750)
- GSK3B (PMID 17257745)
- MAPK1 (PMID 12464646)
- MAPK3 (PMID 19682443)

Celecoxib results in increased activity of protein:
- CASP8, CASP9, PARP1 (PMID 12824303)
- BAX (PMID 17952603)
- CASP3 (PMID 10753955)
- CASP7 (PMID 18485224)

Celecoxib results in decreased expression of:
- MVD, VEGFA (PMID 17224647)
- CFLAR (PMID 17145853)
- CRP (PMID 12551863)
- MKI67 (PMID 20697803)
- PTGS2 (PMID 16144915)

Celecoxib results in increased expression of:
- BBC3 (PMID 17368424)
- DDIT3 (PMID 20104024)
- GDF15 (PMID 17257745)
- HSPA5 (PMID 21567098)
- RB1 (PMID 19846907)

Celecoxib results in increased cleavage of protein:
- BID (PMID 15197583)
- CASP3 (PMID 19665451)
- CASP8 (PMID 20104024)
- CASP9 (PMID 17612393)
- PARP1 (PMID 15572759)

Celecoxib analog results in decreased expression of protein:
- CASP3, MYC, PPARD, PTGS2 (PMID 19682443)

Celecoxib analog results in decreased phosphorylation of protein:
- AKT1, MAPK1 (PMID 12464646)
- MAPK3 (PMID 19682443)

Celecoxib analog results in increased phosphorylation of protein:
- AKT1, MAPK1, MAPK3 (PMID 15499625)

Celecoxib affects the localization of protein:
- CTNNB1 (PMID 19682443)
- PPARG (PMID 23943857)
- SNAI1 (PMID 29932878)

Celecoxib affects the expression of mRNA:
- MMP2, VEGFA (PMID 18438340)
- HLA-DRB1 (PMID 25811541)

Celecoxib analog results in decreased activity of protein:
- PDPK1 (PMID 15499625)
- PTGS1 (PMID 16141368)
- PTGS2 (PMID 18485224)

Celecoxib analog results in increased expression of protein:
- BAK1, CDH1 (PMID 19682443)

Celecoxib results in increased activity of:
- CASP3, CASP7 (PMID 18202791)

Celecoxib affects the expression of:
- CCNB1, CCND1 (PMID 19846907)

Celecoxib results in increased methylation of promoter:
- ABCB1 (PMID 19562670)

Celecoxib results in increased phosphorylation of protein:
- AKT1 (PMID 17270149)

Celecoxib binds to promoter:
- BIRC5 (PMID 17466271)

Celecoxib analog affects the activity of protein:
- CASP7 (PMID 18485224)

Celecoxib analog results in increased activity of protein:
- CASP8 (PMID 15499625)

Celecoxib affects the expression of protein:
- CDH1 (PMID 17224647)

Celecoxib results in decreased expression of protein modified form:
- CDK2 (PMID 19428934)

Celecoxib results in increased localization of protein:
- CDKN1A (PMID 19706164)

Celecoxib analog affects the localization of protein:
- CTNNB1 (PMID 19682443)

Celecoxib analog affects the expression of protein:
- DDIT3 (PMID 18485224)

Celecoxib analog affects the cleavage of protein:
- PARP1 (PMID 18485224)

Celecoxib results in decreased activity of protein mutant form:
- PTGS2 (PMID 22245433)

Celecoxib affects the activity of protein:
- SULT2A1 (PMID 17239972)

Celecoxib results in decreased secretion of protein:
- TNFRSF11B (PMID 19327236)

Interactions in context:
- [Celecoxib results in decreased expression of ABCB1] which results in increased susceptibility to Etoposide (PMID 19562670)
- [Celecoxib results in decreased expression of ABCB1] which results in increased susceptibility to Tamoxifen (PMID 19562670)
- Celecoxib inhibits the reaction [ABCB11 protein results in increased transport of Taurocholic Acid] (PMID 24014644)
- AKT1 protein results in decreased susceptibility to Celecoxib (PMID 10753955, 19201774)
- [Atorvastatin co-treated with Celecoxib] results in decreased phosphorylation of AKT1 protein (PMID 18172863)
- [Celecoxib co-treated with Docetaxel] results in decreased phosphorylation of AKT1 protein (PMID 15688368)
- [Celecoxib co-treated with tetracycline CMT-3] results in decreased phosphorylation of AKT1 protein (PMID 15688368)
- Celecoxib inhibits the reaction [PDGFA results in increased phosphorylation of and results in increased activity of AKT1 protein] (PMID 19201774)
- Celecoxib results in decreased phosphorylation of and results in decreased activity of AKT1 protein (PMID 10753955)
- [Celecoxib co-treated with Paraquat] results in increased expression of APOD mRNA (PMID 33160981)
- Celecoxib inhibits the reaction [Oxidopamine results in decreased expression of APOD mRNA] (PMID 33160981)
- BBC3 mutant form inhibits the reaction [Celecoxib results in increased activity of and results in increased localization of BAX protein] (PMID 17368424)
- Celecoxib results in increased activity of and results in increased localization of BAX protein (PMID 17368424)
- [Docetaxel co-treated with Celecoxib] results in increased expression of BAX protein (PMID 15688368)
- [tetracycline CMT-3 co-treated with Celecoxib] results in increased expression of BAX protein (PMID 15688368)
- BBC3 results in increased susceptibility to Celecoxib (PMID 17368424)
- TP53 protein promotes the reaction [Celecoxib results in increased expression of BBC3 protein] (PMID 18760266)
- Celecoxib results in increased cleavage of and results in increased localization of BCAR1 protein (PMID 16353145)
- BCL2 protein inhibits the reaction [ABT-737 promotes the reaction [Celecoxib results in increased cleavage of CASP3 protein]] (PMID 20104024)
- BCL2 protein inhibits the reaction [Celecoxib promotes the reaction [ABT-737 results in increased cleavage of CASP3 protein]] (PMID 20104024)
- BCL2 protein inhibits the reaction [Celecoxib results in increased cleavage of CASP3 protein] (PMID 20104024)
- Celecoxib promotes the reaction [Docetaxel results in increased expression of BCL2 protein] (PMID 15688368)
- Celecoxib promotes the reaction [tetracycline CMT-3 results in increased expression of BCL2 protein] (PMID 15688368)
- tetraarsenic tetrasulfide promotes the reaction [Celecoxib results in decreased expression of BCL2 protein] (PMID 26586936)
- BCL2L1 mutant form promotes the reaction [Celecoxib results in increased cleavage of CASP3 protein] (PMID 20104024)
- [Celecoxib co-treated with Docetaxel] results in decreased expression of BCL2L1 protein (PMID 15688368)
- [Celecoxib co-treated with tetracycline CMT-3] results in decreased expression of BCL2L1 protein (PMID 15688368)
- [ABT-737 co-treated with Celecoxib] results in increased cleavage of BID protein (PMID 20104024)
- TNFSF10 protein promotes the reaction [Celecoxib results in increased cleavage of BID protein] (PMID 15572759)
- BIRC5 protein inhibits the reaction [Celecoxib results in increased activity of CASP3 protein] (PMID 17466271)
- [Celecoxib binds to BIRC5 promoter] which results in decreased expression of BIRC5 mRNA (PMID 17466271, 17466271)
- Celecoxib binds to and results in decreased activity of CA2 protein (PMID 17826101)
- Celecoxib binds to and results in decreased activity of CA3 protein (PMID 17826101)
- 3-methyladenine promotes the reaction [ABT-737 promotes the reaction [Celecoxib results in increased cleavage of CASP3 protein]] (PMID 20104024)
- 3-methyladenine promotes the reaction [Celecoxib promotes the reaction [ABT-737 results in increased cleavage of CASP3 protein]] (PMID 20104024)
- 3-methyladenine promotes the reaction [Celecoxib results in increased cleavage of CASP3 protein] (PMID 20104024)
- [ABT-737 co-treated with Celecoxib] results in increased activity of CASP3 protein (PMID 20104024)
- ABT-737 promotes the reaction [Celecoxib results in increased cleavage of CASP3 protein] (PMID 20104024)
- ABT-737 promotes the reaction [Wortmannin promotes the reaction [Celecoxib results in increased cleavage of CASP3 protein]] (PMID 20104024)
- [Atorvastatin co-treated with Celecoxib] results in increased cleavage of and results in increased activity of CASP3 protein (PMID 18172863)
- benzyloxycarbonyl-isoleucyl-glutamyl-threonyl-aspartic acid fluoromethyl ketone inhibits the reaction [3-methyladenine promotes the reaction [ABT-737 promotes the reaction [Celecoxib results in increased cleavage of CASP3 protein]]] (PMID 20104024)
- benzyloxycarbonyl-isoleucyl-glutamyl-threonyl-aspartic acid fluoromethyl ketone inhibits the reaction [3-methyladenine promotes the reaction [Celecoxib promotes the reaction [ABT-737 results in increased cleavage of CASP3 protein]]] (PMID 20104024)
- benzyloxycarbonyl-isoleucyl-glutamyl-threonyl-aspartic acid fluoromethyl ketone inhibits the reaction [ABT-737 promotes the reaction [Celecoxib results in increased cleavage of CASP3 protein]] (PMID 20104024)
- benzyloxycarbonyl-isoleucyl-glutamyl-threonyl-aspartic acid fluoromethyl ketone inhibits the reaction [Celecoxib promotes the reaction [ABT-737 results in increased cleavage of CASP3 protein]] (PMID 20104024)
- Celecoxib analog results in increased cleavage of and results in increased activity of CASP3 protein (PMID 15499625)
- Celecoxib inhibits the reaction [Fluorouracil results in increased expression of CASP3 protein] (PMID 17461495)
- Celecoxib promotes the reaction [ABT-737 results in increased cleavage of CASP3 protein] (PMID 20104024)
- Celecoxib promotes the reaction [Docetaxel results in increased activity of and results in increased expression of CASP3 protein] (PMID 15688368)
- Celecoxib promotes the reaction [tetracycline CMT-3 results in increased activity of and results in increased expression of CASP3 protein] (PMID 15688368)
- Celecoxib results in increased activity of and results in increased expression of CASP3 protein (PMID 15688368)
- Celecoxib results in increased cleavage of and results in increased activity of CASP3 protein (PMID 15197583, 15572759, 16123214)
- Docetaxel promotes the reaction [Celecoxib results in increased activity of and results in increased expression of CASP3 protein] (PMID 15688368)
- FADD mutant form inhibits the reaction [Celecoxib results in increased cleavage of and results in increased activity of CASP3 protein] (PMID 15572759)
- MAP1LC3B mutant form promotes the reaction [[Celecoxib co-treated with ABT-737] results in increased cleavage of CASP3 protein] (PMID 20104024)
- PIK3C3 mutant form promotes the reaction [[Celecoxib co-treated with ABT-737] results in increased cleavage of CASP3 protein] (PMID 20104024)
- tetracycline CMT-3 promotes the reaction [Celecoxib results in increased activity of and results in increased expression of CASP3 protein] (PMID 15688368)
- TNFSF10 protein promotes the reaction [Celecoxib results in increased cleavage of and results in increased activity of CASP3 protein] (PMID 15572759)
- Wortmannin promotes the reaction [Celecoxib results in increased cleavage of CASP3 protein] (PMID 20104024)
- Celecoxib results in increased cleavage of and results in increased activity of CASP6 protein (PMID 15572759)
- TNFSF10 protein promotes the reaction [Celecoxib results in increased cleavage of and results in increased activity of CASP6 protein] (PMID 15572759)
- Celecoxib results in increased cleavage of and results in increased activity of CASP7 protein (PMID 15572759)
- TNFSF10 protein promotes the reaction [Celecoxib results in increased cleavage of and results in increased activity of CASP7 protein] (PMID 15572759)
- 3-methyladenine promotes the reaction [ABT-737 promotes the reaction [Celecoxib results in increased cleavage of CASP8 protein]] (PMID 20104024)
- 3-methyladenine promotes the reaction [Celecoxib promotes the reaction [ABT-737 results in increased cleavage of CASP8 protein]] (PMID 20104024)
- 3-methyladenine promotes the reaction [Celecoxib results in increased cleavage of CASP8 protein] (PMID 20104024)
- [ABT-737 co-treated with Celecoxib] results in increased activity of CASP8 protein (PMID 20104024)
- ABT-737 promotes the reaction [Celecoxib results in increased cleavage of CASP8 protein] (PMID 20104024)
- ABT-737 promotes the reaction [Wortmannin promotes the reaction [Celecoxib results in increased cleavage of CASP8 protein]] (PMID 20104024)
- [Atorvastatin co-treated with Celecoxib] results in increased cleavage of CASP8 protein (PMID 18172863)
- benzyloxycarbonyl-isoleucyl-glutamyl-threonyl-aspartic acid fluoromethyl ketone inhibits the reaction [3-methyladenine promotes the reaction [ABT-737 promotes the reaction [Celecoxib results in increased cleavage of CASP8 protein]]] (PMID 20104024)
- benzyloxycarbonyl-isoleucyl-glutamyl-threonyl-aspartic acid fluoromethyl ketone inhibits the reaction [3-methyladenine promotes the reaction [Celecoxib promotes the reaction [ABT-737 results in increased cleavage of CASP8 protein]]] (PMID 20104024)
- benzyloxycarbonyl-isoleucyl-glutamyl-threonyl-aspartic acid fluoromethyl ketone inhibits the reaction [ABT-737 promotes the reaction [Celecoxib results in increased cleavage of CASP8 protein]] (PMID 20104024)
- benzyloxycarbonyl-isoleucyl-glutamyl-threonyl-aspartic acid fluoromethyl ketone inhibits the reaction [Celecoxib promotes the reaction [ABT-737 results in increased cleavage of CASP8 protein]] (PMID 20104024)
- Celecoxib promotes the reaction [ABT-737 results in increased cleavage of CASP8 protein] (PMID 20104024)
- Celecoxib results in increased cleavage of and results in increased activity of CASP8 protein (PMID 15197583, 15572759)
- FADD mutant form inhibits the reaction [Celecoxib results in increased cleavage of and results in increased activity of CASP8 protein] (PMID 15572759)
- MAP1LC3B mutant form promotes the reaction [[Celecoxib co-treated with ABT-737] results in increased cleavage of CASP8 protein] (PMID 20104024)
- PIK3C3 mutant form promotes the reaction [[Celecoxib co-treated with ABT-737] results in increased cleavage of CASP8 protein] (PMID 20104024)
- TNFRSF10B mutant form inhibits the reaction [Celecoxib results in increased cleavage of CASP8 protein] (PMID 15572759)
- TNFSF10 protein promotes the reaction [Celecoxib results in increased cleavage of and results in increased activity of CASP8 protein] (PMID 15572759)
- Wortmannin promotes the reaction [Celecoxib results in increased cleavage of CASP8 protein] (PMID 20104024)
- 3-methyladenine promotes the reaction [ABT-737 promotes the reaction [Celecoxib results in increased cleavage of CASP9 protein]] (PMID 20104024)
- 3-methyladenine promotes the reaction [Celecoxib promotes the reaction [ABT-737 results in increased cleavage of CASP9 protein]] (PMID 20104024)
- 3-methyladenine promotes the reaction [Celecoxib results in increased cleavage of CASP9 protein] (PMID 20104024)
- [ABT-737 co-treated with Celecoxib] results in increased activity of CASP9 protein (PMID 20104024)
- ABT-737 promotes the reaction [Celecoxib results in increased cleavage of CASP9 protein] (PMID 20104024)
- ABT-737 promotes the reaction [Wortmannin promotes the reaction [Celecoxib results in increased cleavage of CASP9 protein]] (PMID 20104024)
- [Atorvastatin co-treated with Celecoxib] results in increased cleavage of CASP9 protein (PMID 18172863)
- benzyloxycarbonyl-isoleucyl-glutamyl-threonyl-aspartic acid fluoromethyl ketone inhibits the reaction [3-methyladenine promotes the reaction [ABT-737 promotes the reaction [Celecoxib results in increased cleavage of CASP9 protein]]] (PMID 20104024)
- benzyloxycarbonyl-isoleucyl-glutamyl-threonyl-aspartic acid fluoromethyl ketone inhibits the reaction [3-methyladenine promotes the reaction [Celecoxib promotes the reaction [ABT-737 results in increased cleavage of CASP9 protein]]] (PMID 20104024)
- benzyloxycarbonyl-isoleucyl-glutamyl-threonyl-aspartic acid fluoromethyl ketone inhibits the reaction [ABT-737 promotes the reaction [Celecoxib results in increased cleavage of CASP9 protein]] (PMID 20104024)
- benzyloxycarbonyl-isoleucyl-glutamyl-threonyl-aspartic acid fluoromethyl ketone inhibits the reaction [Celecoxib promotes the reaction [ABT-737 results in increased cleavage of CASP9 protein]] (PMID 20104024)
- Celecoxib analog results in increased cleavage of and results in increased activity of CASP9 protein (PMID 15499625)
- Celecoxib promotes the reaction [ABT-737 results in increased cleavage of CASP9 protein] (PMID 20104024)
- Celecoxib promotes the reaction [Docetaxel results in increased cleavage of and results in increased activity of CASP9 protein] (PMID 15688368)
- Celecoxib promotes the reaction [tetracycline CMT-3 results in increased cleavage of and results in increased activity of CASP9 protein] (PMID 15688368)
- Celecoxib results in increased cleavage of and results in increased activity of CASP9 protein (PMID 15197583, 15572759)
- Docetaxel promotes the reaction [Celecoxib results in increased cleavage of and results in increased activity of CASP9 protein] (PMID 15688368)
- FADD mutant form inhibits the reaction [Celecoxib results in increased cleavage of and results in increased activity of CASP9 protein] (PMID 15572759)
- MAP1LC3B mutant form promotes the reaction [[Celecoxib co-treated with ABT-737] results in increased cleavage of CASP9 protein] (PMID 20104024)
- PIK3C3 mutant form promotes the reaction [[Celecoxib co-treated with ABT-737] results in increased cleavage of CASP9 protein] (PMID 20104024)
- tetracycline CMT-3 promotes the reaction [Celecoxib results in increased cleavage of and results in increased activity of CASP9 protein] (PMID 15688368)
- TNFSF10 protein promotes the reaction [Celecoxib results in increased cleavage of and results in increased activity of CASP9 protein] (PMID 15572759)
- Wortmannin promotes the reaction [Celecoxib results in increased cleavage of CASP9 protein] (PMID 20104024)
- Celecoxib inhibits the reaction [TNF protein results in increased expression of CCND1 protein] (PMID 15489888)
- Celecoxib promotes the reaction [Gemcitabine results in decreased expression of CCND1 protein] (PMID 16060994)
- Celecoxib inhibits the reaction [SNAI1 protein binds to CDH1 promoter] (PMID 29932878)
- [Atorvastatin co-treated with Celecoxib] results in increased expression of CDKN1A protein (PMID 18172863)
- Celecoxib promotes the reaction [Valproic Acid results in increased expression of CDKN1A protein] (PMID 21737646)
- TP53 affects the reaction [Celecoxib results in increased expression of CDKN1A mRNA] (PMID 19706164)
- Valproic Acid promotes the reaction [Celecoxib results in increased expression of CDKN1A protein] (PMID 21737646)
- [Atorvastatin co-treated with Celecoxib] results in increased expression of CDKN1B protein (PMID 18172863)
- Celecoxib promotes the reaction [Valproic Acid results in increased expression of CDKN1B protein] (PMID 21737646)
- Valproic Acid promotes the reaction [Celecoxib results in increased expression of CDKN1B protein] (PMID 21737646)
- Celecoxib inhibits the reaction [TNF protein results in increased activity of CHUK protein] (PMID 15489888)
- [Celecoxib co-treated with Paraquat] results in increased expression of CTSD mRNA (PMID 33160981)
- Celecoxib inhibits the reaction [Oxidopamine results in decreased expression of CTSD mRNA] (PMID 33160981)
- Celecoxib inhibits the reaction [Paraquat results in increased expression of CTSD mRNA] (PMID 33160981)
- Celecoxib inhibits the reaction [Mustard Gas results in increased secretion of CXCL8 protein] (PMID 31048000)
- CYP2C9 protein results in increased metabolism of Celecoxib (PMID 17681167, 19082874)
- 2-(2-amino-3-methoxyphenyl)-4H-1-benzopyran-4-one inhibits the reaction [[epigallocatechin gallate co-treated with Celecoxib] results in increased expression of DDIT3 mRNA] (PMID 16463383)
- 2-(2-amino-3-methoxyphenyl)-4H-1-benzopyran-4-one inhibits the reaction [[epigallocatechin gallate co-treated with Celecoxib] results in increased expression of DDIT3 protein] (PMID 16463383)
- [epigallocatechin gallate co-treated with Celecoxib] results in increased expression of DDIT3 mRNA (PMID 16463383)
- [epigallocatechin gallate co-treated with Celecoxib] results in increased expression of DDIT3 protein (PMID 16463383)
- U 0126 inhibits the reaction [[epigallocatechin gallate co-treated with Celecoxib] results in increased expression of DDIT3 mRNA] (PMID 16463383)
- U 0126 inhibits the reaction [[epigallocatechin gallate co-treated with Celecoxib] results in increased expression of DDIT3 protein] (PMID 16463383)
- PTGS2 protein affects the reaction [Celecoxib results in increased expression of DES mRNA] (PMID 18089846)
- TNFSF10 protein promotes the reaction [Celecoxib results in increased cleavage of DFFA protein] (PMID 15572759)
- Celecoxib promotes the reaction [FAS protein binds to FADD protein] (PMID 15197583)
- FADD affects the susceptibility to Celecoxib (PMID 15572759)
- FADD mutant form inhibits the reaction [Celecoxib results in increased cleavage of PARP1 protein] (PMID 15572759)
- [Celecoxib co-treated with Octreotide] results in increased expression of GDF15 mRNA (PMID 17959037)
- GSK3B mutant form inhibits the reaction [Celecoxib results in increased expression of GDF15] (PMID 17257745)
- PTGS2 protein affects the reaction [Celecoxib results in increased expression of GDF15 mRNA] (PMID 18089846)
- SB 216763 inhibits the reaction [Celecoxib results in increased expression of GDF15] (PMID 17257745)
- PTGS2 protein affects the reaction [Celecoxib results in increased expression of GSTP1 mRNA] (PMID 18089846)
- Celecoxib inhibits the reaction [Etoposide results in increased phosphorylation of H2AX protein] (PMID 21745461)
- [Celecoxib co-treated with NAD] binds to HPGD protein (PMID 25526675)
- Celecoxib inhibits the reaction [Aspirin inhibits the reaction [[lipopolysaccharide, Escherichia coli O111 B4 co-treated with IL1B protein] results in increased expression of ICAM1 protein]] (PMID 14762100)
- Celecoxib inhibits the reaction [nitroaspirin inhibits the reaction [[lipopolysaccharide, Escherichia coli O111 B4 co-treated with IL1B protein] results in increased expression of ICAM1 protein]] (PMID 14762100)
- Celecoxib inhibits the reaction [IL1B protein results in increased expression of and results in increased secretion of NRG1 protein] (PMID 16357062)
- Celecoxib inhibits the reaction [IL1B protein results in increased expression of NRG1 mRNA] (PMID 16357062)
- Celecoxib inhibits the reaction [nitroaspirin inhibits the reaction [[lipopolysaccharide, Escherichia coli O111 B4 co-treated with IL1B protein] results in increased expression of SELE protein]] (PMID 14762100)
- Celecoxib promotes the reaction [Aspirin inhibits the reaction [[lipopolysaccharide, Escherichia coli O111 B4 co-treated with IL1B protein] results in increased abundance of Dinoprostone]] (PMID 14762100)
- Celecoxib promotes the reaction [nitroaspirin inhibits the reaction [[lipopolysaccharide, Escherichia coli O111 B4 co-treated with IL1B protein] results in increased abundance of Dinoprostone]] (PMID 14762100)
